ROR2 signaling
The WNT/ROR Pathway in Cancer: From Signaling to Therapeutic Intervention. Kerstin Menck, et al. Cells. 2021 Jan;10(1):142. PMC7828172, F3

ROR2 signaling. Binding of a non-canonical WNT ligand induces the association of ROR2 with a FZD receptor (e.g., FZD2, 5, 7), or other WNT co-receptors (e.g., PTK7, ROR1). ROR2 activation is triggered by its interplay with several kinases (orange). The signal is then relayed to downstream pathways including WNT/PCP (magenta), PI3K/AKT (green), or MAPK/ERK (brown). Active WNT/ROR2 signaling results in the nuclear translocation and activation of transcription factors (blue) that mediate the expression of target genes associated with cell proliferation, survival, or EMT.

Text mining of the figure suggests these Homo sapiens genes: ROR2, WNT5B, WNT11, WNT5A, PPIA, SRC, STAT3, DAAM1, CDC42, KIF26B, PDK1, RHOA, MTOR, JUN, RPS6, FOS, PCNA, CCND2, CDK1, MMP9, MMP13, MMP2, SNAI2, VIM, ZEB1
Text mining of the figure suggests these Mus musculus genes: Ror2, Wnt5b, Wnt11, Wnt5a, Ppia, Src, Fyn, ras, Stat3, Daam1, Cdc42, Kif26b, Pdk1, Rhoa, Mtor, Jun, Rps6, Atf2, Fos, Pcna, Ccnd2, Cdk1, Mmp9, Mmp13, Mmp2, Snai2, Vim, Zeb1
